Reaction: O2 + 2-Oxoglutarate + Eriodictyol <-> H2O + CO2 + Succinate + Taxifolin (SABIO-RK)